MNXR177589: RXN-9804.c

Reaction: (9Z)-octadecenoate + A-LIPID-HYDROPEROXIDE = (9S,10R)-epoxy-octadecanoate + Alcohols
Not balanced or not checked.
Compounds:
- (9Z)-octadecenoate (MNXM1364393; chebi:30823), C18H33O2, charge -1, SMILES CCCCCCCC/C=C\CCCCCCCC(=O)[O-]
- A-LIPID-HYDROPEROXIDE (MNXM730052; seedM:cpd22225), HO2*, charge 0, SMILES [*]OO[H]
- (9S,10R)-epoxy-octadecanoate (MNXM1369149; chebi:137461), C18H33O3, charge -1, SMILES CCCCCCCC[C@H]1O[C@H]1CCCCCCCC(=O)[O-]
- Alcohols (MNXM491162; seedM:cpd22318), HO*, charge 0, SMILES [*]O[H]
EC numbers: 1.11.-.-

The same reaction in each source database:
- ModelSEED rxn25849 (RXN-9804.c): Oleate + A-LIPID-HYDROPEROXIDE = cis-9,10-Epoxystearic acid + Alcohols
- ModelSEED rxn25850 (RXN-9804.v): Oleate + A-LIPID-HYDROPEROXIDE = cis-9,10-Epoxystearic acid + Alcohols
